Curated chemical-gene interactions, Comparative Toxicogenomics Database
Organism: Rattus norvegicus

Interactions in context:
- HX 600 promotes the reaction [the compound inhibits the reaction [dinitrophenyl-human serum albumin conjugate results in increased expression of IL4 protein]] (PMID 11233995)
- LE 540 inhibits the reaction [the compound inhibits the reaction [dinitrophenyl-human serum albumin conjugate results in increased expression of IL4 protein]] (PMID 11233995)
- the compound inhibits the reaction [dinitrophenyl-human serum albumin conjugate results in increased expression of IL4 mRNA] (PMID 11233995)
- the compound inhibits the reaction [dinitrophenyl-human serum albumin conjugate results in increased expression of IL4 protein] (PMID 11233995)

Compound: Re 80 (MeSH C085268)
